MNXR184108: reaction in the MetaNetX namespace

Reaction: 3-methylphenol + Reduced flavin + O2 = 3-hydroxybenzyl alcohol + Flavin + H2O
Not balanced or not checked.

The same reaction in each source database:
- ModelSEED rxn41544: O2 + m-Cresol + Reduced flavin = H2O + H+ + 3-Hydroxybenzyl alcohol + Flavin
